STARD10, StAR-related lipid transfer (START) domain containing 10 (Homo sapiens)
============================================================

Lipid-related gene in the LIPID MAPS Proteome Database (LMP006801). Gene ID 10809. UniProt Q9Y365.

Synonyms: NY-CO-28; PCTP2; SDCCAG28
Alternate names: PCTP-like protein; PCTP-L; antigen NY-CO-28; START domain containing 10; START domain-containing protein 10; stAR-related lipid transfer protein 10; serologically defined colon cancer antigen 28
Map Location: 11q13
Function: May play metabolic roles in sperm maturation or fertilization (By similarity). Phospholipid transfer protein that preferentially selects lipid species containing a palmitoyl or stearoyl chain on the sn-1 and an unsaturated fatty acyl chain (18:1 or 18:2) on the sn-2 position. Able to transfer phosphatidylcholine (PC) and phosphatidyetanolamline (PE) between membranes.
Ptm: Phosphorylation at Ser-284 by CK2 negatively regulates lipid transfer activity, possibly by decreasing membrane association.
Similarity: Contains 1 START domain. {ECO
Subcellular Location: Cell projection, cilium, flagellum {ECO
GO function: lipid binding (IEA)
GO process: bile acid secretion (IEA); positive regulation of peroxisome proliferator activated receptor signaling pathway (IEA)
GO component: cytosol (IEA); intercellular canaliculus (IEA); membrane (IEA); microvillus (IEA)
Domains: START-like domain; START_lipid-bd_dom